One subsystem of Corynebacterium tuberculostearicum strain DSM 44922 (BioModels MODEL2407310001), a genome-scale metabolic model of Corynebacterium tuberculostearicum: 10 reactions and 8 genes.
The model assigns no subsystems; reactions are grouped by the KEGG pathway of their KEGG reaction, so a group may be only a fragment of its pathway.

1. Deoxyribokinase, EC 2.7.1.15
   ATP + Deoxyribose => 2-Deoxy-D-ribose 5-phosphate + ADP + H+  (cytosol)
   KEGG R02750; MetaNetX MNXR97781

2. Deoxyribose-phosphate aldolase, EC 4.1.2.4
   2-Deoxy-D-ribose 5-phosphate => Acetaldehyde + Glyceraldehyde 3-phosphate  (cytosol)
   Genes: WP_179387359.1
   Rhea 12821, 12822; KEGG R01066; MetaNetX MNXR97787

3. Transaldolase, EC 2.2.1.2
   Glyceraldehyde 3-phosphate + Sedoheptulose 7-phosphate <=> D-Erythrose 4-phosphate + D-Fructose 6-phosphate  (cytosol)
   Genes: zwf [WP_005324849_1]
   Rhea 17053, 17054; KEGG R01827; MetaNetX MNXR104715

4. Transketolase, EC 2.2.1.1
   D-Erythrose 4-phosphate + D-Xylulose 5-phosphate <=> D-Fructose 6-phosphate + Glyceraldehyde 3-phosphate  (cytosol)
   Genes: WP_005324848.1
   Rhea 27626, 27627; KEGG R01830; MetaNetX MNXR104869

5. Glycerate kinase, EC 2.7.1.165, 2.7.1.31
   ATP + (R)-Glycerate => D-Glycerate 2-phosphate + ADP + H+  (cytosol)
   Genes: WP_179386676.1
   Rhea 27377, 27378; KEGG R08572; MetaNetX MNXR100329

6. Gluconokinase, EC 2.7.1.12
   ATP + D-Gluconate => 6-Phospho-D-gluconate + ADP + H+  (cytosol)
   Genes: WP_179387487.1
   Rhea 19433, 19434; KEGG R01737; MetaNetX MNXR100390

7. Phosphogluconate dehydrogenase, EC 1.1.1.351, 1.1.1.44
   6-Phospho-D-gluconate + NADP+ => CO2 + NADPH + D-Ribulose 5-phosphate  (cytosol)
   Genes: WP_179386491.1
   Rhea 10116, 10117; KEGG R01528; MetaNetX MNXR100389

8. Ribulose 5-phosphate 3-epimerase, EC 5.1.3.1
   D-Ribulose 5-phosphate <=> D-Xylulose 5-phosphate  (cytosol)
   Genes: WP_179386542.1
   Rhea 13677, 13678; KEGG R01529; MetaNetX MNXR104083

9. Gluconokinase, EC 2.7.1.12
   ATP + D Gluconate <=> 6-Phospho-D-gluconate + ADP + H+  (cytosol)
   Rhea 19433, 19434; KEGG R01737; MetaNetX MNXR100390

10. 6-phosphogluconolactonase, EC 3.1.1.31
   6-phospho-D-glucono-1,5-lactone + H2O => 6-Phospho-D-gluconate + H+  (cytosol)
   Genes: WP_005324854.1
   Rhea 12556, 12557; KEGG R02035; MetaNetX MNXR102539

Subsystem: Pentose phosphate pathway